Organism: Syntrophus aciditrophicus (strain SB)

Sub-pathway: lipid IV(A) from (3R)-3-hydroxytetradecanoyl-[acyl-carrier-protein] and UDP-N-acetyl-alpha-D-glucosamine
Step 1 of 6: Acyl-[acyl-carrier-protein]--UDP-N-acetylglucosamine O-acyltransferase, gene lpxA (SYNAS_22470), UniProt Q2LVL6, EC 2.3.1.129
  a (3R)-hydroxyacyl-[ACP] + UDP-N-acetyl-alpha-D-glucosamine = a UDP-3-O-[(3R)-3-hydroxyacyl]-N-acetyl-alpha-D-glucosamine + holo-[ACP] [RHEA:67812]
  Location: Cytoplasm
  Evidence for the pathway: by sequence model
Step 2 of 6: UDP-3-O-acyl-N-acetylglucosamine deacetylase, gene lpxC (SYNAS_21780), UniProt Q2LVE4, EC 3.5.1.108
  a UDP-3-O-[(3R)-3-hydroxyacyl]-N-acetyl-alpha-D-glucosamine + H2O = a UDP-3-O-[(3R)-3-hydroxyacyl]-alpha-D-glucosamine + acetate [RHEA:67816]
  Cofactors: Zn(2+)
  Evidence for the pathway: by sequence model
Step 6 of 6: Tetraacyldisaccharide 4'-kinase, gene lpxK (SYNAS_22430), UniProt Q2LVL1, EC 2.7.1.130
  a lipid A disaccharide + ATP = a lipid IVA + ADP + H(+) [RHEA:67840]
  Function: Transfers the gamma-phosphate of ATP to the 4'-position of a tetraacyldisaccharide 1-phosphate intermediate (termed DS-1-P) to form tetraacyldisaccharide 1,4'-bis-phosphate (lipid IVA).
  Evidence for the pathway: by sequence model

Pathway: lipid IV(A) biosynthesis (glycolipid biosynthesis) in Syntrophus aciditrophicus (strain SB).
